Adh1, alcohol dehydrogenase 1 (class I) (Rattus norvegicus)

Lipid-related gene in the LIPID MAPS Proteome Database (LMP012389). Gene ID 24172. UniProt P06757.

Synonyms: Adh; Adh1a; Adh1c;
Alternate names: alcohol dehydrogenase 1; alcohol dehydrogenase A subunit; alcohol dehydrogenase 1, complex; alcohol dehydrogenase (class I), alpha polypeptide; alcohol dehydrogenase 1C (class I), gamma polypeptide;
Map Location: 2q44
EC Number: 1.1.1.1
Summary: alpha subunit of class I alcohol dehydrogenase; metabolizes a wide variety of substrates including ethanol, hydroxysteroids and lipid peroxidation products [RGD, Feb 2006]
Catalytic Activity: An alcohol + NAD(+) = an aldehyde or ketone + NADH.
Cofactor: Name=Zn(2+); Xref=ChEBI:CHEBI:29105; Note=Binds 2 Zn(2+) ions per subunit.;
Similarity: Belongs to the zinc-containing alcohol dehydrogenase family. Class-I subfamily
Subcellular Location: Cytoplasm.
Subunit: Dimer of identical or non-identical chains of three types (A, B, C), which are coded by 3 separate genes at different loci.
KEGG pathways: Chemical carcinogenesis; Drug metabolism - cytochrome P450; Fatty acid degradation; Glycolysis / Gluconeogenesis; Metabolic pathways; Metabolism of xenobiotics by cytochrome P450; Retinol metabolism; Tyrosine metabolism
GO function: alcohol dehydrogenase (NAD) activity (IDA); drug binding (IPI); ethanol binding (IDA); NAD binding (IDA); retinol dehydrogenase activity (IDA); zinc ion binding (IEA)
GO process: acetaldehyde biosynthetic process (IDA); ethanol oxidation (IDA); organ regeneration (IEP); response to progesterone (IEP)
GO component: cytosol (IDA)
Domains: Alcohol dehydrogenase GroES-like; Alcohol dehydrogenase superfamily, zinc-type; Alcohol dehydrogenase, C-terminal; Alcohol dehydrogenase, zinc-type, conserved site; GroES (chaperonin 10)-like; NAD(P)-binding domain